EC 1.14.14.3: bacterial luciferase (BRENDA) (part 4 of 5)
Reaction: a long-chain aldehyde + FMNH2 + O2 = a long-chain fatty acid + FMN + H2O + hnu

Protein in Photorhabdus luminescens: studied in [Xi 1991, Szittner 1990, Li 1994, Moir 2007, Melkina 2013, Daghighi 2015, Cui 2014]; i.e. Photorhabdus luminescens [Hosseinkhani 2005]; terrestrial bacterium [Zavilgelsky 2002]; luxA (P19839), luxB (P19840) (luxA (P19839): gene luxA; genes luxA and luxB; luxB (P19840): gene luxB; genes luxA and luxB) [Patterson 2005]; luxA (P19839), luxB (P19840) (P19839 i.e. subunit LuxA, P19840 i.e. subunit LuxB) [Xu 2014]; luxA (P23146), luxB (P19840) (P23146 i.e. alpha subunit LuxA, P19840 i.e. beta subunit LuxB) [Gnuchikh 2019]; luxA (P23146), luxB (P19840) (P23146 i.e. subunit LuxA, P19840 i.e. subunit LuxB) [Kaku 2021]
Natural substrates and products in Photorhabdus luminescens: decanal + FMNH + O2 => decanoic acid + FMN + H2O + light [Xi 1991, Szittner 1990, Li 1994]; the decay rate of the enzyme is determined by residue Glu175 of the central region of the LuxA subunit, distinction between slow and fast decay luciferases is primarily due to differences in aldehyde affinity and in the decomposition of the luciferase-flavin-oxygen intermediate [Hosseinkhani 2005]; RCHO + FMNH2 + O2 => RCOOH + FMN + H2O + hn (long-chain aldehydes; product: long-chain fatty acids, bioluminescence reaction) [Hosseinkhani 2005]; RCHO + FMNH2 + O2 => RCOOH + FMN + H2O + hn (3-step process via H2O2 as intermediate; product: generation of blue-green light of wavelength 490 nm) [Zavilgelsky 2002]
Substrates and products in Photorhabdus luminescens: dodecanal + FMNH + O2 => dodecanoic acid + FMN + H2O + light [Xi 1991, Szittner 1990, Li 1994]; octanal + FMNH + O2 => octanoic acid + FMN + H2O + light [Xi 1991, Szittner 1990, Li 1994]; myristic aldehyde + FMNH + O2 -> myristic acid + FMN + H2O + light [Li 1994]; substrate specificity and quantum yield of mutant E175G as a function of aldehyde chain length [Hosseinkhani 2005]; n-decanal + FMNH2 + O2 => n-decanoate + FMN + H2O + hn (3-step process via H2O2 as intermediate; product: generation of blue-green light of wavelength 490 nm) [Zavilgelsky 2002]; decanal + FMNH2 + O2 -> decanoic acid + FMN + H2O + hv (product: light emission at 490 nm) [Melkina 2013]; decanal + FMNH2 + O2 -> decanoic acid + FMN + H2O + hv [Kaku 2021]
Cofactors in Photorhabdus luminescens: FMNH2 [Hosseinkhani 2005, Zavilgelsky 2002]
Activators (+) in Photorhabdus luminescens: the enzyme shows enhanced affinity for chaperone ClpA [Zavilgelsky 2002]
KM in Photorhabdus luminescens: 0.00015 mM for FMNH (alpha subunit) [Li 1994]; 0.00058 mM for FMNH (beta subunit) [Li 1994]
kcat in Photorhabdus luminescens: tetradecanal + FMNH + O2 (possibly) turnover rate determined by measuring the half-time for decay of luminescence between 70% and 35% of the maximum intensity, values depending on chain-length of aldehyde [Szittner 1990]; 0.000015 s-1 for FMNH (myristic aldehyde as second substrate) [Li 1994]; 0.000025 s-1 for FMNH (dodecanoic aldehyde as second substrate) [Li 1994]; 0.0000317 s-1 for FMNH (decanoic aldehyde as second substrate) [Li 1994]
Function in Photorhabdus luminescens: physiological function (expression in Staphylococcus aureus Xen29. In the absence of antibiotics, staphylococcal bioluminescence increases over time until a maximum after ca. 6 h of growth, and subsequently decreases to the detection threshold after 24 h of growth. Up to minimal inhibitory concentrations of the antibiotics vancomycin, ciprofloxacin, erythromycin or chloramphenicol, bioluminescence increases according to a similar pattern up to 6 h of growth, but after 24 h, bioluminescence is higher than in the absence of antibiotics. Antibiotic pressure impacts the relation between bioluminescence per organism and bioluminescence. Under antibiotic pressure, bioluminescence is not controlled by luxA expression but by cofactors impacting the bacterial metabolic activity) [Daghighi 2015]; physiological function (transient and stable transfection of human kidney, breast cancer, and colorectal cancer cell lines by a codon optimized lux expression cassette using viral 2A elements as linker regions. The expression product produces autobioluminescent phenotypes in all cell lines tested without the induction of cytotoxicity and allows for repeated interrogation of populations and self-directed control of bioluminescent activation with detection limits and EC50 values similar to traditional reporter systems) [Xu 2014]
Variants in Photorhabdus luminescens: D232G (random mutagenesis, 63% of wild-type luminescence activity) [Hosseinkhani 2005]; E175G (random mutagenesis, the single point mutation leads to increased decay rate of the enzyme, 0.9% of wild-type luminescence activity) [Hosseinkhani 2005]; E175G/N199D (random mutagenesis, 0.1% of wild-type luminescence activity) [Hosseinkhani 2005]; K202R (random mutagenesis, 95% of wild-type luminescence activity) [Hosseinkhani 2005]; M190T (random mutagenesis, 29% of wild-type luminescence activity) [Hosseinkhani 2005]; T198S (random mutagenesis, 84% of wild-type luminescence activity) [Hosseinkhani 2005]
Subunits in Photorhabdus luminescens: heterodimer (alphabeta, 1 * 41389 + 1 * 37112, nucleotide sequence) [Xi 1991]
Molecular weight in Photorhabdus luminescens: 37112 Da (alphabeta, 1 * 41389 + 1 * 37112, nucleotide sequence) [Xi 1991]; 41389 Da (alphabeta, 1 * 41389 + 1 * 37112, nucleotide sequence) [Xi 1991]; 77000-78000 Da (gel filtration) [Xi 1991, Szittner 1990]
pH optimum in Photorhabdus luminescens: 7 (assay at) [Hosseinkhani 2005, Zavilgelsky 2002]
Temperature optimum in Photorhabdus luminescens: 23 °C (assay at) [Hosseinkhani 2005]; 35 °C [Zavilgelsky 2002]
Thermal stability in Photorhabdus luminescens: 45 °C (half-life over 3 h) [Szittner 1990]; the recombinant enzyme shows reduced thermal stability in absence of chaperone Hsp100 after expression in an Escherichia coli clpA-mutant strain, lack of chaperone ClpB decreases the thermal stability of the recombinant enzyme in vivo [Zavilgelsky 2002]; 43.5 °C (inactivation in vitro, temperature-stable enzyme) [Zavilgelsky 2002]; 47 °C (the enzyme is inactivated in 15 min at 47°?) [Melkina 2013]
Stability in Photorhabdus luminescens: the wild-type enzyme belongs to the group of luciferases with slow decay, mutant E175G is turned into a luciferase with fast decay, the decay rate of the enzyme is determined by residue Glu175 [Hosseinkhani 2005]
Cloning in Photorhabdus luminescens: expression of fused luxA and luxB genes in Escherichia coli [Xi 1991]; expression in Escherichia coli [Li 1994]; expression of wild-type and randomly generated mutants in Escherichia coli strain BL21 [Hosseinkhani 2005]; expression in different Escherichia coli strains, which are wild-type, or deficient in gene clpA, clpB, and clpX encoding Hsp chaperones, respectively [Zavilgelsky 2002]; stable expression, using a bicistronic expression vector, of wild type luxA and luxB, WTA/WTB, codon-optimized luxA and wild type luxB, COA/WTB, and codon-optimized versions of both luxA and luxB genes, COA/COB, in HEK-293 cells, expression analysis, method evaluation and optimization, highest bioluminescence by expression of both codon-optimized genes, overview [Patterson 2005]; expression in Bacillus subtilis and in Escherichia coli [Gnuchikh 2019]
Purification in Photorhabdus luminescens: recombinant enzyme from Escherichia coli [Zavilgelsky 2002]
Renaturation in Photorhabdus luminescens: slow refolding at room temperature or 35°C of thermoinactivated recominant enzyme requires the DnaK-DnaJ-GrpE-system encoding the Hsp70 chaperone, 7-8% activity after refolding over 10 min, refolding depends on the Escherichia coli strain used for recombinant expression of the luciferase, overview [Zavilgelsky 2002]
Application in Photorhabdus luminescens: analysis (expression of the bacterial luciferase system in mammalian cells for generation of bioreporters for in vivo monitoring and diagnostics technology, method evaluation and optimization, overview) [Patterson 2005]; diagnostics (expression of the bacterial luciferase system in mammalian cells for generation of bioreporters for in vivo monitoring and diagnostics technology, method evaluation and optimization, overview) [Patterson 2005]; analysis (high-throughput, homogeneous, bioluminescent assay for Pseudomonas aeruginosa gyrase inhibitors and other DNA-damaging agents based on a Photorhabdus luminescens luciferase operon transcriptional fusion to a promoter that responds to DNA damage caused by reduced gyrase levels and fluoroquinoline inhibition) [Moir 2007]; medicine (expression in Staphylococcus aureus Xen29. In the absence of antibiotics, staphylococcal bioluminescence increases over time until a maximum after ca. 6 h of growth, and subsequently decreases to the detection threshold after 24 h of growth. Up to minimal inhibitory concentrations of the antibiotics vancomycin, ciprofloxacin, erythromycin or chloramphenicol, bioluminescence increases according to a similar pattern up to 6 h of growth, but after 24 h, bioluminescence is higher than in the absence of antibiotics. Antibiotic pressure impacts the relation between bioluminescence per organism and bioluminescence. Under antibiotic pressure, bioluminescence is not controlled by luxA expression but by cofactors impacting the bacterial metabolic activity) [Daghighi 2015]; agriculture (optimization of fused luxAB expression, quantum yield and application as a reporter gene in plant protoplasts. Luciferase activity is dramatically increased upon use of the optimized gene and the 35S promoter compared to the original luxAB in Arabidopsis and maize cells) [Cui 2014]; medicine (transient and stable transfection of human kidney, breast cancer, and colorectal cancer cell lines by a codon optimized lux expression cassette using viral 2A elements as linker regions. The expression product produces autobioluminescent phenotypes in all cell lines tested without the induction of cytotoxicity and allows for repeated interrogation of populations and self-directed control of bioluminescent activation with detection limits and EC50 values similar to traditional reporter systems) [Xu 2014]; synthesis (upon expression in Bacillus subtilis cells, luciferase is substantially more thermostable than in Escherichia coli. Thermal inactivation in Bacillus subtilis at 48.5#°C behaves as a first-order reaction. In Escherichia coli, the first order rate constant of the thermal inactivation exceeds that observed in B. subtilis cells 2.9 times. In dnaK-negative strains of Bacillus subtilis, both the rates of thermal inactivation and the efficiency of refolding are similar to that observed in wild-type strains) [Gnuchikh 2019]
Application in Photorhabdus luminescens: analysis (fusion of circularly permuted Venus, a bright variant of yellow fluorescent protein, to the C-terminus of subunit LuxB to induce bioluminescence resonance energy transfer (BRET). By using decanal as added substrate, color change and ten-times enhancement of brightness is achieved in Escherichia coli upon expression. Expression of the Venus-fused luciferase in human embryonic kidney cell lines or in Nicotiana benthamiana leaves together with the substrate biosynthesis-related genes (luxC, luxD and luxE) enhances the autonomous bioluminescence) [Kaku 2021]
Names used in Photorhabdus luminescens: bacterial luciferase [Hosseinkhani 2005, Zavilgelsky 2002, Patterson 2005]; LuxAB [Hosseinkhani 2005]; COB [Patterson 2005]; luciferase [Melkina 2013]; LuxA [Daghighi 2015, Gnuchikh 2019]; LuxB [Gnuchikh 2019]

Protein in Photobacterium leiognathi: studied in [O'Kane 1986, Hastings 1978c, Vetrova 2009, Tinikul 2013, Melkina 2013, Brodl 2017, Deryabin 2014, Kudryasheva 2017, Xuan 2015]; genes lux A and luxB, of the luxCDABE operon, encoding the alpha and beta subunits of the luciferase [Waidmann 2011]; luxA (P07740), luxB (P07739) (luxA (P07740), luxB (P07739): P07740 i.e. subunit LuxA, P07739 i.e. subunit LuxB) [Melkina 2014]; luxF (P09142) [Bergner 2015]; luxA (P09140), luxB (P09141) (P09140 i.e. alpha subunit LuxA, P09141 i.e. beta subunit LuxB) [Nemtseva 2021, Gnuchikh 2019]
Natural substrates and products in Photobacterium leiognathi: decanal + FMNH + O2 => decanoic acid + FMN + H2O + light [O'Kane 1986, Hastings 1978c]; an aldehyde + FMNH2 + O2 -> a carboxylate + FMN + H2O + hnu [Waidmann 2011]
Substrates and products in Photobacterium leiognathi: dodecanal + FMNH + O2 => dodecanoic acid + FMN + H2O + light [O'Kane 1986, Hastings 1978c]; octanal + FMNH + O2 => octanoic acid + FMN + H2O + light [O'Kane 1986, Hastings 1978c]; FMNH + O2 -> FMN + H2O2 [Hastings 1978c]; decanal + FMNH- + O2 -> decanoic acid + FMN + H2O + hv [Tinikul 2013]; LuxG is a NADH:FMN oxidoreductase that supplies FMNH? to luciferase in vivo [Tinikul 2013]; decanal + FMNH2 + O2 -> decanoic acid + FMN + H2O + hv (product: light emission at 490 nm) [Melkina 2013]; (E)-dec-2-enal + FMNH2 + O2 -> (E)-dec-2-enoate + FMN + H2O + hn [Brodl 2017]; (E)-dodec-2-enal + FMNH2 + O2 -> (E)-dodec-2-enoate + FMN + H2O + hn [Brodl 2017]; (E)-oct-2-enal + FMNH2 + O2 -> (2E)-oct-2-enoate + FMN + H2O + hn [Brodl 2017]; (E)-tetradec-2-enal + FMNH2 + O2 -> (E)-tetradec-2-enoate + FMN + H2O + hn [Brodl 2017]; decanal + FMNH2 + O2 -> decanoate + FMN + H2O + hn [Brodl 2017]; dodecanal + FMNH2 + O2 -> dodecanoate + FMN + H2O + hn [Brodl 2017]; enzyme accepts unsaturated aldehydes as substrates but light emission drops drastically compared to saturated aldehydes. The onset and the decay rate of bioluminescence are much slower, when using unsaturated substrates. As a result the duration of the light emission is doubled [Brodl 2017]; tetradecanal + FMNH2 + O2 -> tetradecanoate + FMN + H2O + hn [Brodl 2017]
Cofactors in Photobacterium leiognathi: FMNH2 (specific for, low activity with other flavins or flavin analogs) [Hastings 1978c]; FMN (presence of two discrete and well-separated intensity decay lifetimes (ca. 1 and 5 ns) and intensity decay heterogeneity, of the neat sample suggests that the endogenous FMN senses a heterogeneous fluorescence quenching microenvironment at the active site of the luciferase. Free FMN in solution (isotropic environment), exhibits a single decay lifetime (5 ns), i.e., no intensity decay heterogeneity. Intensity decay heterogeneity of endogenous FMN is largely preserved in the presence of quinone. Averaged rotational rate of FMN increases with the increasing hydrophobicity of the quinone) [Vetrova 2009]; FMNH2 [Waidmann 2011]; FMN (dependent on) [Tinikul 2013]
Inhibitors (-) in Photobacterium leiognathi: 8-Anilino-1-naphthalenesulfonate [Hastings 1978c]; ethoxyformic anhydride [Hastings 1978c]; 1,4-benzoquinone [Vetrova 2009]; 2-methyl-1,4-benzoquinone [Vetrova 2009]; 2-methyl-5-isopropyl-1,4-benzoquinone [Vetrova 2009]; hydrophobicity of the quinone plays a role in the non-specific inhibition mechanism of xenobiotic molecules in the bacterial bioluminescence system via altering the rotational mobility of the endogenous flavin in the luciferase. Added quinone reduces the averaged binding affinity of the endogenous FMN to the active site of luciferase by increasing the fraction of the weak FMN binding sites of luciferase [Vetrova 2009]; fullerenol (fullerenols suppress bioluminescent intensity at concentrations above 0.01 g/l and above 0.001 g/l for C60O2-4(OH)20-24 and Fe0.5C60(OH)xOy, respectively) [Kudryasheva 2017]
kcat in Photobacterium leiognathi: slow turnover rate [Hastings 1978c]
Function in Photobacterium leiognathi: physiological function (isolated dimeric LuxF binds four molecules of the derivatized flavin, 6-(3'-(R)-myristyl)-FMN. LuxF binds myrFMN tightly with a dissociation constant of 80 nM) [Bergner 2015]
Localisation in Photobacterium leiognathi: soluble [O'Kane 1986, Hastings 1978c]
Thermal stability in Photobacterium leiognathi: 46 °C (the enzyme is inactivated in 5 min at 46°C) [Melkina 2013]
Stability in Photobacterium leiognathi: phosphate stabilizes against inactivation by proteases, heat, urea [Hastings 1978c]; sulfate stabilizes against inactivation by proteases, heat, urea [Hastings 1978c]; longchain alkylresorcinol homologues exhibit a protective effect at micromolar concentrations only, while their millimolar concentrations increase the sensitivity of the model proteins to thermal treatment [Deryabin 2014]
Storage in Photobacterium leiognathi: -20°C [Vetrova 2009]
Crystal structure in Photobacterium leiognathi: apo-enzyme, to 1.85 A resolution. Apo-LuxF possesses four preorganized binding sites for 6-(3'-(R)-myristyl)-FMN [Bergner 2015]; comparison of the conformational transitions of luciferases from Vibrio harveyi and Photobacterium leiognathi during equilibrium unfolding with urea. Vibrio harveyi luciferase in its native state demonstrates a higher fluorescence intensity per one protein molecule, but a shorter fluorescence lifetime, than Photobacterium leiognathi luciferase. During the first stage of denaturation (at more than 2 M of urea), for V. harveyi luciferase, the fluorescence lifetimes tau1 and tau2 show an increase, while for the P. leiognathi enzyme, the lifetime components decrease. This stage includes the unfolding of the C-terminal domain of the luciferase alpha-subunit. Subunit dissociation does not influence the optical characteristics of either of the luciferases. The unfolding of the subunits occurs in the same way for the two proteins [Nemtseva 2021]
Cloning in Photobacterium leiognathi: luxCDABE operon, genetic organization, overview [Waidmann 2011]; expression in Bacillus subtilis and in Escherichia coli [Gnuchikh 2019]
Purification in Photobacterium leiognathi: HPLC [O'Kane 1986]
Renaturation in Photobacterium leiognathi: heterodimeric bacterial luciferase thermally inactivated in the presence of ATPindependent trigger factor is able to refold. In the presence of the DnaKJE chaperone system thermally inactivated heterodimeric bacterial luciferase also refolds [Melkina 2014]
Application in Photobacterium leiognathi: analysis (the enzyme is used as a reporter system tool for analysis of promoter and gene expression activity, overview) [Waidmann 2011]; molecular biology (the enzyme is used as a reporter system tool for analysis of promoter and gene expression activity, overview) [Waidmann 2011]; analysis (bioluminescent assay based on a system of coupled enzymatic reactions catalyzed by bacterial luciferase and NADH:FMN-oxidoreductase to monitor toxicity and antioxidant activity of bioactive compounds such as fullerenols, perspective pharmaceutical agents, nanosized particles, water-soluble polyhydroxylated fullerene-60 derivatives. Fullerenols suppress bioluminescent intensity at concentrations above 0.01 g/l and above 0.001 g/l for C60O2-4(OH)20-24 and Fe0.5C60(OH)xOy, respectively) [Kudryasheva 2017]; analysis (sensitive and selective bacterial luminescence method for the detection of pyruvic acid based on lactate dehydrogenase and the bacterial luciferase-FMN:NADH oxidoreductase bioluminescence in vitro. NADH involved in the LDH reaction system can be quantitatively analyzed by the bioluminescence system. A good linear relationship between the luminescence intensity and pyruvic acid concentration is observed within the range of 0.000140.001 mol/l, and the pyruvic acid detection limit is 0.000085 mol/l) [Xuan 2015]; synthesis (upon expression in Bacillus subtilis cells, luciferase is substantially more thermostable than in Escherichia coli. Thermal inactivation in the cells of Escherichia coli and Bacillus subtilis may be described by first and third order kinetics, respectively. In dnaK-negative strains of Bacillus subtilis, both the rates of thermal inactivation and the efficiency of refolding are similar to that observed in wild-type strains) [Gnuchikh 2019]
Names used in Photobacterium leiognathi: bacterial luciferase [Vetrova 2009, Waidmann 2011]; luciferase [Tinikul 2013, Melkina 2013]; LuxAB [Tinikul 2013]; LuxCDABE [Melkina 2014]; LuxF [Bergner 2015]; LuxA [Gnuchikh 2019]; LuxB [Gnuchikh 2019]

Protein in Photobacterium phosphoreum: studied in [Soly 1988, Baldwin 1986, Hastings 1978b, Watanabe 1978, Yoshida 1974, Watanabe 1974, Yoshida 1973]; genes lux A and luxB, of the luxCDABE operon, encoding the alpha and beta subunits of the luciferase [Waidmann 2011]
Natural substrates and products in Photobacterium phosphoreum: decanal + FMNH + O2 => decanoic acid + FMN + H2O + light [Soly 1988, Baldwin 1986, Hastings 1978b, Watanabe 1978, Yoshida 1974, Watanabe 1974, Yoshida 1973]; an aldehyde + FMNH2 + O2 -> a carboxylate + FMN + H2O + hnu [Waidmann 2011]
Substrates and products in Photobacterium phosphoreum: dodecanal + FMNH + O2 => dodecanoic acid + FMN + H2O + light [Soly 1988, Baldwin 1986, Hastings 1978b, Watanabe 1978, Yoshida 1974, Watanabe 1974, Yoshida 1973]; octanal + FMNH + O2 => octanoic acid + FMN + H2O + light [Soly 1988, Baldwin 1986, Hastings 1978b, Watanabe 1978, Yoshida 1974, Watanabe 1974, Yoshida 1973]; aldehydes of chain-length 8 or more required [Hastings 1978b]
Cofactors in Photobacterium phosphoreum: FMNH2 (8-substituted FMN-analogs) [Watanabe 1978]; FMNH2 [Waidmann 2011]
Inhibitors (-) in Photobacterium phosphoreum: amino group reagents [Hastings 1978b]; imidazole reagents [Hastings 1978b]; sulfhydryl reagents [Hastings 1978b]; Tridecanoic acid [Yoshida 1974]; FADH2 [Watanabe 1974]; lumichrome [Watanabe 1974]; Lumiflavin [Watanabe 1974]; reduced riboflavin [Watanabe 1974]; Uracil [Watanabe 1974]
KM in Photobacterium phosphoreum: 0.0004-0.0008 mM for FMNH [Watanabe 1974]
Subunits in Photobacterium phosphoreum: heterodimer (alpha-subunit, encoded by the luxA gene, and beta-subunit, encoded by the luxB gene) [Waidmann 2011]
Molecular weight in Photobacterium phosphoreum: 84000 Da (renatured enzyme, osmometry) [Yoshida 1973]
Thermal stability in Photobacterium phosphoreum: 35 °C (stable below) [Hastings 1978b]
Stability in Photobacterium phosphoreum: citrate stabilizes against inactivation by proteases, heat, urea [Hastings 1978b]; diphosphate stabilizes against inactivation by proteases, heat, urea [Hastings 1978b]; inactivation by lyophilization [Hastings 1978b]; labile to proteases [Hastings 1978b]; no inactivation by repeated freezing/thawing [Hastings 1978b]; phosphate stabilizes against inactivation by proteases, heat, urea [Hastings 1978b]; sulfate stabilizes against inactivation by proteases, heat, urea [Hastings 1978b]
Cloning in Photobacterium phosphoreum: expression of fused luxA and luxB genes and also luxF gene in Escherichia coli and Nicotiana plumbaginifolia [Soly 1988]; luxCDABE operon, genetic organization, overview [Waidmann 2011]
Application in Photobacterium phosphoreum: analysis (the enzyme is used as a reporter system tool for analysis of promoter and gene expression activity, overview) [Waidmann 2011]; molecular biology (the enzyme is used as a reporter system tool for analysis of promoter and gene expression activity, overview) [Waidmann 2011]
Names used in Photobacterium phosphoreum: bacterial luciferase [Waidmann 2011]

Protein in Vibrio campbellii: studied in [Tinikul 2013, Tinikul 2012, Phonbuppha 2021]
Substrates and products in Vibrio campbellii: decanal + FMNH- + O2 -> decanoic acid + FMN + H2O + hv [Tinikul 2013]; LuxG is a NADH:FMN oxidoreductase that supplies FMNH- to luciferase in vivo [Tinikul 2013]; RCHO + FMNH2 + O2 -> RCOOH + FMN + H2O + hv (product: the enzyme is emitting blue-green light at 490 nm) [Tinikul 2012]; a long-chain aldehyde + FMNH2 + O2 -> a long-chain fatty acid + FMN + H2O + hv (supply of FNH2 can be achieved by 1-benzyl-1,4-dihydronicotinamide instead of a flavin reductase system) [Phonbuppha 2021]
Cofactors in Vibrio campbellii: FMN (dependent on) [Tinikul 2013]
Subunits in Vibrio campbellii: homodimer (2 * 77000, SDS-PAGE) [Tinikul 2012]; homodimer (2 * 77800, calculated from amino acid sequence) [Tinikul 2012]
Molecular weight in Vibrio campbellii: 77000 Da (2 * 77000, SDS-PAGE) [Tinikul 2012]; 77800 Da (2 * 77800, calculated from amino acid sequence) [Tinikul 2012]; 158000 Da (gel filtration) [Tinikul 2012]
pH optimum in Vibrio campbellii: 7 [Tinikul 2012]
Thermal stability in Vibrio campbellii: 30-37 °C (half-life of about 1020 min at 37°C. At 37°C, the native enzyme retains around 60% of the bioluminescence of the enzyme expressed at 30°C) [Tinikul 2012]
Cloning in Vibrio campbellii: expressed in Escherichia coli BL21(DE3) and HEK-293T cells [Tinikul 2012]
Application in Vibrio campbellii: analysis (a minimized cascade for Lux with greater ease of use, utilizes a chemoenzymatic reaction with biomimetic nicotinamide 1-benzyl-1,4-dihydronicotinamide in place of the flavin reductase reaction in the Lux system. The minimized cascade reaction can be applied to monitor bioluminescenceof the Lux reporter in eukaryotic cells effectively, and can achieve higher efficiencies than the system with flavin reductase) [Phonbuppha 2021]
Names used in Vibrio campbellii: luciferase [Tinikul 2013, Tinikul 2012]; LuxAB [Tinikul 2013]; Lux [Tinikul 2012]

References:
[Xi 1991] Xi, L.; Cho, K.W.; Tu, S.C. Cloning and nucleotide sequences of lux genes and characterization of luciferase of Xenorhabdus luminescens from a human wound (1991), J. Bacteriol., 173, 1399-1405.
[Szittner 1990] Szittner, R.; Meighen, E. Nucleotide sequence, expression, and properties of luciferase coded by lux genes from a terrestrial bacterium (1990), J. Biol. Chem., 265, 16581-16587.
[Soly 1988] Soly, R.R.; Mancini, J.A.; Ferri, S.R.; Boylan, M.; Meighen, E.A. A new lux gene in bioluminescent bacteria codes for a protein homologous to the bacterial luciferase subunits (1988), Biochem. Biophys. Res. Commun., 155, 351-358.
[Baldwin 1986] Baldwin, T.O.; Holzman, T.F.; Holzman, R.B.; Riddle, V.A. Purification of bacterial luciferase by affinity methods (1986), Methods Enzymol., 133, 98-108.
[O'Kane 1986] O'Kane, D.J.; Ahmed, M.; Matheson, I.B.C.; Lee, J. Purification of bacterial luciferase by high-performance liquid chromatography (1986), Methods Enzymol., 133, 109-128.
[Hastings 1978b] Hastings, J.W.; Baldwin, T.O.; Nicoli, M.Z. Bacterial luciferase: Assay, purification, and properties (1978), Methods Enzymol., 57, 135-152.
[Hastings 1978c] Hastings, J.W. Bacterial bioluminescence light emission in the mixed function oxidation of reduced flavin and fatty aldehyde (1978), CRC Crit. Rev. Biochem., 5, 163-184.
[Watanabe 1978] Watanabe, T.; Matsui, K.; Kasai, S.; Nakamura, T. Studies on luciferase from Photobacterium phosphoreum. XI. Interaction of 8-substituted FMNH2 with luciferase (1978), J. Biochem., 84, 1441-1446.
[Yoshida 1974] Yoshida, K.; Nakamura, T. Studies on luciferase from Photobacterium phosphoreum. VII. Interaction with carboxylic acid (1974), J. Biochem., 76, 985-990.
[Watanabe 1974] Watanabe, T.; Tomita, G.; Nakamura, T. Studies on luciferase from Photobacterium phosphoreum. VI. Stoichiometry and mode of binding of FMNH2 and O2 to stripped luciferase (1974), J. Biochem., 75, 1249-1255.
[Yoshida 1973] Yoshida, K.; Nakamura, T. Studies on luciferase from Photobacterium phosphoreum. IV. Preparation and properties of stripped luciferase (1973), J. Biochem., 74, 915-922.
[Li 1994] Li, Z.; Meighen, E.A. The turnover of bacterial luciferase is limited by a slow decomposition of the ternary enzyme-product complex of luciferase, FMN, and fatty acid (1994), J. Biol. Chem., 269, 6640-6644.
[Hosseinkhani 2005] Hosseinkhani, S.; Szittner, R.; Meighen, E.A. Random mutagenesis of bacterial luciferase: critical role of Glu175 in the control of luminescence decay (2005), Biochem. J., 385, 575-580.
[Zavilgelsky 2002] Zavilgelsky, G.B.; Kotova, V.Y.; Mazhul, M.M.; Manukhov, I.V. Role of Hsp70 (DnaK-DnaJ-GrpE) and Hsp100 (ClpA and ClpB) chaperones in refolding and increased thermal stability of bacterial luciferases in Escherichia coli cells (2002), Biochemistry (Moscow), 67, 986-992.
[Patterson 2005] Patterson, S.S.; Dionisi, H.M.; Gupta, R.K.; Sayler, G.S. Codon optimization of bacterial luciferase (lux) for expression in mammalian cells (2005), J. Ind. Microbiol. Biotechnol., 32, 115-123.
[Moir 2007] Moir, D.T.; Ming Di.; Opperman, T.; Schweizer, H.P.; Bowlin, T.L. A high-throughput, homogeneous, bioluminescent assay for Pseudomonas aeruginosa gyrase inhibitors and other DNA-damaging agents (2007), J. Biomol. Screen., 12, 855-864.
[Vetrova 2009] Vetrova, E.V.; Kudryasheva, N.S.; Cheng, K.H. Effect of quinone on the fluorescence decay dynamics of endogenous flavin bound to bacterial luciferase (2009), Biophys. Chem., 141, 59-65.
[Waidmann 2011] Waidmann, M.; Bleichrodt, F.; Laslo, T.; Riedel, C. Bacterial luciferase reporters: the swiss army knife of molecular biology (2011), Bioeng. Bugs, 2, 8-16.
[Tinikul 2013] Tinikul, R.; Pitsawong, W.; Sucharitakul, J.; Nijvipakul, S.; Ballou, D.P.; Chaiyen, P. The transfer of reduced flavin mononucleotide from LuxG oxidoreductase to luciferase occurs via free diffusion (2013), Biochemistry, 52, 6834-6843.
[Tinikul 2012] Tinikul, R.; Thotsaporn, K.; Thaveekarn, W.; Jitrapakdee, S.; Chaiyen, P. The fusion Vibrio campbellii luciferase as a eukaryotic gene reporter (2012), J. Biotechnol., 162, 346-353.
[Melkina 2013] Melkina, O.; Goryanin, I.; Manukhov, I.; Zavilgelskii, G. Trigger factor-dependent refolding of bacterial luciferases in Escherichia coli: Kinetics, efficiency, and effect of bichaperone system (2013), Mol. Biol., 47, 435-439.
[Melkina 2014] Melkina, O.E.; Goryanin, I.I.; Manukhov, I.V.; Baranova, A.V.; Kolb, V.A.; Svetlov, M.S.; Zavilgelsky, G.B. Trigger factor assists the refolding of heterodimeric but not monomeric luciferases (2014), Biochemistry (Moscow), 79, 62-68 .
[Bergner 2015] Bergner, T.; Tabib, C.R.; Winkler, A.; Stipsits, S.; Kayer, H.; Lee, J.; Malthouse, J.P.; Mayhew, S.; Mueller, F.; Gruber, K.; Macheroux, P. Structural and biochemical properties of LuxF from Photobacterium leiognathi (2015), Biochim. Biophys. Acta, 1854, 1466-1475 .
[Brodl 2017] Brodl, E.; Ivkovic, J.; Tabib, C.R.; Breinbauer, R.; Macheroux, P. Synthesis of alpha,beta-unsaturated aldehydes as potential substrates for bacterial luciferases (2017), Bioorg. Med. Chem., 25, 1487-1495 .
[Daghighi 2015] Daghighi, S.; Sjollema, J.; Harapanahalli, A.; Dijkstra, R.J.; van der Mei, H.C.; Busscher, H.J. Influence of antibiotic pressure on bacterial bioluminescence, with emphasis on Staphylococcus aureus (2015), Int. J. Antimicrob. Agents, 46, 713-717 .
[Deryabin 2014] Deryabin, D.; Gryazeva, I.; Davydova, O.; El-Registan, G. Effect of alkylresorcinols on thermal denaturation and refolding of bacterial luciferase and synthesis of heat shock proteins revealed in the luminescent molecular and cellular test systems (2014), Mikrobiologiia, 83, 640-652 .
[Kudryasheva 2017] Kudryasheva, N.S.; Kovel, E.S.; Sachkova, A.S.; Vorobeva, A.A.; Isakova, V.G.; Churilov, G.N. Bioluminescent enzymatic assay as a tool for studying antioxidant activity and toxicity of bioactive compounds (2017), Photochem. Photobiol., 93, 536-540 .
[Xuan 2015] Xuan, G.; Lu, X.; Wang, J.; Lin, H.; Liu, H. Determination of pyruvic acid concentration using a bioluminescence system from Photobacterium leiognathi (2015), Photochem. Photobiol. Sci., 14, 1163-1168 .
[Cui 2014] Cui, B.; Zhang, L.; Song, Y.; Wei, J.; Li, C.; Wang, T.; Wang, Y.; Zhao, T.; Shen, X. Engineering an enhanced, thermostable, monomeric bacterial luciferase gene as a reporter in plant protoplasts (2014), PLoS ONE, 9, e107885 .
[Xu 2014] Xu, T.; Ripp, S.; Sayler, G.S.; Close, D.M. Expression of a humanized viral 2A-mediated lux operon efficiently generates autonomous bioluminescence in human cells (2014), PLoS ONE, 9, e96347 .
[Nemtseva 2021] Nemtseva, E.V.; Gulnov, D.V.; Gerasimova, M.A.; Sukovatyi, L.A.; Burakova, L.P.; Karuzina, N.E.; Melnik, B.S.; Kratasyuk, V.A. Bacterial luciferases from Vibrio harveyi and Photobacterium leiognathi demonstrate different conformational stability as detected by time-resolved fluorescence spectroscopy (2021), Int. J. Mol. Sci., 22, 14994 .
[Phonbuppha 2021] Phonbuppha, J.; Tinikul, R.; Chaiyen, P. Use of bacterial luciferase as a reporter gene in eukaryotic systems (2021), Methods Mol. Biol., 2274, 53-65 .
[Gnuchikh 2019] Gnuchikh, E.; Baranova, A.; Schukina, V.; Khaliullin, I.; Zavilgelsky, G.; Manukhov, I. Kinetics of the thermal inactivation and the refolding of bacterial luciferases in Bacillus subtilis and in Escherichia coli differ (2019), PLoS ONE, 14, e0226576 .
[Kaku 2021] Kaku, T.; Sugiura, K.; Entani, T.; Osabe, K.; Nagai, T. Enhanced brightness of bacterial luciferase by bioluminescence resonance energy transfer (2021), Sci. Rep., 11, 14994 .